Antiatherogenic Effects of Quercetin in the THP-1 Macrophage Model In Vitro, With Insights Into Its Signaling Mechanisms Using In Silico Analysis
Antiatherogenic Effects of Quercetin in the THP-1 Macrophage Model In Vitro, With Insights Into Its Signaling Mechanisms Using In Silico Analysis. Etimad A. Huwait, et al. Front Pharmacol. 2021;12:698138. PMC8353397, F9

Ingenuity pathway analysis genes/molecules linked to chemokines signaling regulated by quercetin.

Candidate Homo sapiens genes, from OCR of the figure and alias matching: CXCR4, JUN, MIP, NOX1, ROCK2
